Pathway figure: Paradigm summarizing the thermogenic and anti-inflammatory properties of YJT via the gut microbiota and related multiple signaling pathways
Paper: Yijung-tang improves thermogenesis and reduces inflammation associated with gut microbiota in hypothyroid rats. Saeid Khakisahneh, et al. NPJ Biofilms Microbiomes. 2023;9:32. PMC10239510, F7
Automatic matches of the figure's words to Homo sapiens gene names (unchecked): FFAR3, TH, DIO2, TRPV3, NOD2, TLR4, FFAR2, PGLYRP2, PCNA, PGLYRP1, GPR65, DIO1, TRPV1, ADRB3, HDAC4, CIDEA, PRDM16

Caption: Propylthiouracil (PTU)-treated hypothyroid rats exhibit hypothermia, hypophagia, and hyperinflammation, which have been associated with intestinal microbiota dysbiosis, particularly with extremely enriched Prevotellaceae. As a prebiotic, Yijung-tang (YJT) modulates the gut microbiota and metabolite-related receptors (e.g., FFAR3 and TGR5/FXR) to stimulate gene expression of intestinal tyrosine hydroxylase (Th) for norepinephrine synthesis and iodothyronine deiodinases 2 (Dio2) for thyroid hormone metabolism, and consequently activates the thermogenic pathway in brown adipose tissue (BAT) and attenuates hypothyroidism-related systemic inflammation. In contrast, L-thyroxine (T4) treatment in hypothyroid rats stimulates ghrelin secretion and activates intestinal LPS–TLR4 and peptidoglycan–Pglyrp2 signaling pathways, and leads to hyperthermia, hyperphagia, and hyperinflammation.
